L-leucine biosynthesis in Yersinia pseudotuberculosis serotype I (strain IP32953)

Class: Amino-acid biosynthesis

Sub-pathway: L-leucine from 3-methyl-2-oxobutanoate
Step 1 of 4: 2-isopropylmalate synthase, gene leuA (YPTB0672), UniProt Q66EM1, EC 2.3.3.13
  3-methyl-2-oxobutanoate + acetyl-CoA + H2O = (2S)-2-isopropylmalate + CoA + H(+) [RHEA:21524]
  Cofactors: Mn(2+)
  Location: Cytoplasm
  Function: Catalyzes the condensation of the acetyl group of acetyl-CoA with 3-methyl-2-oxobutanoate (2-ketoisovalerate) to form 3-carboxy-3-hydroxy-4-methylpentanoate (2-isopropylmalate).
  Evidence for the pathway: by sequence model
Step 2 of 4: 3-isopropylmalate dehydratase large subunit, gene leuC (YPTB0670), UniProt Q66EM3, EC 4.2.1.33
  (2R,3S)-3-isopropylmalate = (2S)-2-isopropylmalate [RHEA:32287]
  Cofactors: [4Fe-4S] cluster
  Evidence for the pathway: by sequence model
Step 2 of 4: 3-isopropylmalate dehydratase small subunit, gene leuD (YPTB0669), UniProt Q66EM4, EC 4.2.1.33
  (2R,3S)-3-isopropylmalate = (2S)-2-isopropylmalate [RHEA:32287]
  Function: Catalyzes the isomerization between 2-isopropylmalate and 3-isopropylmalate, via the formation of 2-isopropylmaleate.
  Evidence for the pathway: by sequence model
Step 3 of 4: 3-isopropylmalate dehydrogenase, gene leuB (YPTB0671), UniProt Q66EM2, EC 1.1.1.85
  (2R,3S)-3-isopropylmalate + NAD(+) = 4-methyl-2-oxopentanoate + CO2 + NADH [RHEA:32271]
  Cofactors: Mg(2+), Mn(2+)
  Location: Cytoplasm
  Evidence for the pathway: by sequence model
